Pathway figure: During the extracellular phase, HMGB1 activates downstream NF‐KB and STAT3 signaling pathways by binding to cell membrane surface receptors RAGE and TLR2/4
Paper: Dualistic Roles of High Mobility Group Box 1 in Cancer and Inflammation. Wen Zeng, et al. Cancer Med. 2025 Dec;14(23). PMC12682395, F2
Automatic matches of the figure's words to Homo sapiens gene names (unchecked): HMGB1, TLR2, STAT3, ARG1, TLR4, MTOR, IRAK1, MYD88, TRAF6

Caption: During the extracellular phase, HMGB1 activates downstream NF‐κB and STAT3 signaling pathways by binding to cell membrane surface receptors RAGE and TLR2/4. This interaction drives M2 macrophage polarization (CD206+ ARG1+), granulocyte recruitment, and suppression of CD8+ T cell function, while simultaneously promoting MDSC‐mediated immune evasion. Within the signal transduction network, activation of the PI3K/AKT/mTOR pathway not only induces autophagy‐mediated paclitaxel resistance through enhanced lysosomal‐autophagosome fusion facilitating drug efflux pump activity but also maintains tumor stemness properties via YAP dephosphorylation. Notably, the redox state of HMGB1's disulfide bonds determines functional specificity: the fully reduced form promotes endothelial cell migration via RAGE, whereas the disulfide‐bonded conformation drives VEGF secretion through TLR4 activation to stimulate angiogenesis. This molecular heterogeneity further establishes positive feedback loops through the CTGF/CYR61 and IRAK1‐TRAF6‐MYD88 axes, ultimately enhancing tumor spheroid formation capacity and reinforcing malignant phenotypes (created with BioGDP.com)
